Organism: Homo sapiens
Source: CollecTRI
Content: signed transcription factor to target gene interactions collected from curated and text-mined resources

Activated targets (2):
- MANF (mesencephalic astrocyte derived neurotrophic factor): ExTRI, NTNU curated; PMID 23864333
- HSPA5 (heat shock protein family A (Hsp70) member 5): ExTRI, GEREDB, GOA, SIGNOR; PMID 11256944, 14973138, 17522056

Targets with no sign in the literature, counted as activated by default (2):
- KDR (kinase insert domain receptor): ExTRI; PMID 23664862
- INS (insulin): ExTRI; PMID 21821716

Transcription factor: ATF6B (activating transcription factor 6 beta)
